Possible Homo sapiens genes, matched automatically to the figure's text: PTEN, LYN, CD79A, CD79B, SYK, BCR, BTK

Caption: The therapeutic interventions that specifically target signaling pathways in B-cell lymphoma. The figure illustrates the interconnected network of (a) NF-κB, BCR, and (b) PI3K signaling pathways, which provide promising therapeutic targets for the treatment of lymphoma. AKT, protein kinase B; Lyn, tyrosine–protein kinase Lyn; mTORC1, mammalian target of rapamycin complex 1; NEMO, IKKγ; NF-κB, nuclear factor-kappa-B; PI3K, phosphoinositide 3-kinase; PIP2, phosphatidylinositol-(4,5)-bisphosphate; PIP3, phosphatidylinositol-(3,4,5)-trisphosphate; PTEN, phosphatase and tensin homolog; SYK, spleen tyrosine kinase; Ub, ubiquitination
Paper: Advancements in B-Cell Non-Hodgkin's Lymphoma: From Signaling Pathways to Targeted Therapies. Abdullah Alfaifi, et al. Adv Hematol. 2024;2024(NA). PMC11576080, F2
Pathway figure: Therapeutic interventions that specifically target signaling pathways in B-cell lymphoma
